Cdc42 effector protein 3 (gene CDC42EP3, UniProt Q9UKI2, HMDBP08320, locus 2p21); also called Binder of Rho GTPases 2, MSE55-related Cdc42-binding protein

Organism: Homo sapiens
Location: Cytoplasm; Endomembrane system; Peripheral membrane protein; cytoskeleton
General function: Involved in cytoskeletal regulatory protein binding
Specific function: Probably involved in the organization of the actin cytoskeleton. May act downstream of CDC42 to induce actin filament assembly leading to cell shape changes. Induces pseudopodia formation in fibroblasts
Domains: PBD (PF00786)

Associated metabolites:
Guanosine triphosphate

References:
PMID 14702039, PMID 15815621, PMID 15489334, PMID 17081983, PMID 11230166, PMID 10490598, PMID 11035016, PMID 11584266